Organism: Homo sapiens
Source: TCDB, family

Members (2):
TMEM203, TMEM60

Category: TMEM203 or PF14967 (TMEM203)